A drug

Properties:
- Formula: C99H155N29O21S
- Exact mass: 2118.1673
- Mol weight: 2119.54
- Type: Modified peptide

Efficacy:
- Diagnostic (adrenocortical function), Melanocortin receptor 2 agonist

Targets:
- MC2R

Pathways of the targets:
- Neuroactive ligand-receptor interaction (hsa04080)
- Aldosterone synthesis and secretion (hsa04925)
- Cortisol synthesis and secretion (hsa04927)

Interactions:
- Drug interaction

Class:
- Hormonal agent
- DG01629  Adrenocorticotropic hormone (ACTH)

The drug described above: Alsactide (INN)
KEGG drug D07417

Classification:
- Anatomical Therapeutic Chemical (ATC) classification > V VARIOUS > V04 DIAGNOSTIC AGENTS > V04C OTHER DIAGNOSTIC AGENTS > V04CH Tests for renal function and ureteral injuries > V04CH04 Alsactide
- Drug groups > Hormonal agent > DG01629  Adrenocorticotropic hormone (ACTH)
- Target-based classification of drugs > G Protein-coupled receptors > Rhodopsin family > Melanocortin > MC2R

Comment:
- polypeptide with a corticotropin-like action
- ATC code: V04CH04

Cross-references:
- CAS: 34765-96-3
- PubChem: 51091752
- J-GLOBAL: J250.975J
